One subsystem of Ankrah2021 - Genome scale metabolic model of Drosophila gut microbe Acetobacter fabarum (BioModels MODEL2002040002), a genome-scale metabolic model of Acetobacter fabarum: 2 reactions and 3 genes.

reaction | equation | compartment | EC | gene rule | PMID
Aminobutyraldehyde dehydrogenase | 4-Aminobutanal + H2O + NAD+ -> 4-Aminobutanoate + 2 H+ + NADH | cytoplasm | 1.2.1.3 | HK20_04755 or HK20_02585 or HK20_04755 or HK20_07210 or HK20_04755 | -
Beta-Aminopropion aldehyde NAD+ oxidoreductase | beta-Alanine + 2 H+ + NADH <-> 3 Aminopropanal + H2O + NAD+ | cytoplasm | 1.2.1.3 | HK20_04755 or HK20_02585 or HK20_04755 or HK20_04755 | -

Genes: HK20_04755, HK20_02585, HK20_07210

Subsystem: beta-Alanine metabolism